Relations of Homo sapiens PHF20 in Comparative Toxicogenomics Database, through Pathway Commons
This database curates links between chemicals and genes. Its gene-to-gene pairs are inferred by rule, often only because both genes are linked to the same chemical, so the cited papers may not show a direct effect.

PHF20 has its state changed by AQP7 [PMID 11972053, 32406909]; AQP9 [PMID 11972053, 19341753, 32406909]; AS3MT [PMID 28537708, 32406909]; CTSL [PMID 23968587, 32406909]; GSTO1 [PMID 16930657, 32406909]; PNP [PMID 12928150, 19248796, 32406909]; SLCO1B1 [PMID 16479312, 32406909].
PHF20 is affected by 2,2',4,4'-Tetrabromodiphenyl ether [PMID 19095052]; Aroclor 1254 [PMID 16934159]; Arsenic [PMID 21291286]; CGP 52608 [PMID 28238834]; FR900359 [PMID 37730182]; Resveratrol [PMID 23557933]; Vitamin E [PMID 19244175]; arsenite(3-) [PMID 32406909]; atrazine [PMID 22378314]; benzo[a]pyrene [PMID 20064835, 27901495]; benzo[a]pyrene diol epoxide I [PMID 19150397]; benzo[e]pyrene [PMID 30157460]; cobalt dichloride [PMID 19376846]; copper(II) sulfate [PMID 19549813]; fulvestrant [PMID 31601247]; lead(0) [PMID 19921347]; methapyrilene [PMID 30157460]; paracetamol [PMID 21420995, 22230336]; sodium arsenite [PMID 28589171]; thimerosal [PMID 27188386]; valproic acid [PMID 23179753].
PHF20 is in a complex with G3BP1; RORA.